Reaction: 4-carboxy-2-hydroxy-cis,cis-muconate (MNXM1054) + 2 H(+) (MNXM1) + NADPH (MNXM738702) = 4-carboxy-2-hydroxy-cis,cis-muconate 6-semialdehyde (MNXM1368704) + NADP(+) (MNXM5) + H2O (WATER)
Mass and charge balanced.

The same reaction in each source database:
- KEGG: 4-Carboxy-2-hydroxymuconate semialdehyde + NADP+ + H2O <=> (1E,3E)-4-Hydroxybuta-1,3-diene-1,2,4-tricarboxylate + NADPH + H+

Names: 4-carboxy-2-hydroxy-cis,cis-muconate-6-semialdehyde:NADP+ 6-oxidoreductase

Source identifiers: KEGG R04453
MetaNetX MNXR195763
